Regulon: NanR regulon
Species: Staphylococcus haemolyticus JCSC1435
Database: RegPrecise 3
Biological process: Sialic acid utilization; N-acetylglucosamine utilization
Effector: N-acetylmannosamine-6-phosphate
Regulator family: RpiR
Regulator locus tag: SH0280
Regulog: NanR - Staphylococcaceae
Regulator type: Transcription factor
Regulation mode: repressor
Size: 7 genes in 5 operons
Method: comparative genomics reconstruction; positions are relative to the first gene's start codon

Regulated operons:
Operon nanE-nagB
  Site: TTGAAAATATTTTTCAA at -132 (score 6.2)
  nanE (SH0279): N-acetylmannosamine-6-phosphate 2-epimerase (EC 5.1.3.9)
  nagB (SH0278): Glucosamine-6-phosphate deaminase (EC 3.5.99.6)
Operon nanR
  Site: TTGAAAAATATTTTCAA at -57 (score 6.2)
  nanR (SH0280): Sialic acid utilization regulator NanR, RpiR family
Operon nanK
  Site: ATGAAAATATTTTTCAA at -84 (score 6.3)
  nanK (SH0281): N-acetylmannosamine kinase (EC 2.7.1.60)
Operon nagE
  Site: TTGAAAATGTTTTTCAT at -124 (score 6.1)
  nagE (SH0358): N-acetylglucosamine specific PTS, EIIABC component
Operon nanA-nanT
  Site: TTGAAAAATATTTTCAT at -175 (score 6.3)
  nanA (SH0282): N-acetylneuraminate lyase (EC 4.1.3.3)
  nanT (SH0283): N-Acetylneuraminic acid permease
